# 3-sn-phosphatidate phosphohydrolase
KEGG reaction R06520

[Equation]
Sphinganine 1-phosphate + H2O <=> Sphinganine + Orthophosphate

[Compounds]
- H2O (C00001, H2O)
- Orthophosphate (C00009, H3PO4)
- Sphinganine (C00836, C18H39NO2)
- Sphinganine 1-phosphate (C01120, C18H40NO5P)

[Substrate-product pairs]
- Sphinganine / Sphinganine 1-phosphate (RC00017)

[Pathways]
- Sphingolipid metabolism (map00600)
- Metabolic pathways (map01100)

[Enzymes]
- phosphatidate phosphatase (EC 3.1.3.4)
- (EC 3.1.3.-)

[Orthologs]
- phospholipid phosphatase (PLPP1_2_3, K01080): human PLPP1, PLPP2, PLPP3
- sphingosine-1-phosphate phosphatase 1 (SGPP1, K04716): human SGPP1
- sphingosine-1-phosphate phosphotase 2 (SGPP2, K04717): human SGPP2
- dihydrosphingosine 1-phosphate phosphatase (LCB3, YSR3, K23451): budding yeast LCB3, YSR3

[Comment]
- phosphohydrolase

[Cross-references]
- RHEA: 27517
